Possible Homo sapiens genes, matched automatically to the figure's text: TRIM69, CGAS, C1S, STAT2

Caption: DENV and host post-translational regulation: A DENV NS3 interacts with TRIM69, induced as an Interferon Stimulated Gene (ISG), activating the ubiquitination pathway to restrict DENV replication []. B Conversely, ubiquitination of NS3 prevents the formation of the protease complex (NS2B3), inhibiting the cleavage of Interferon response-related genes, namely cGAS and STING. This results in an elevated host interferon response, targeting DENV replication [, ]. C Glycosylation of DENV proteins aids attachment to host surface receptors and various complementary proteins, contributing to immune evasion and viral propagation [–]. D DENV NS5 interacts with STAT2, preventing its phosphorylation and targeting it for proteasomal degradation [, ]
Paper: Dengue virus pathogenesis and host molecular machineries. Saumya Sinha, et al. J Biomed Sci. 2024;31:43. PMC11036733, F6
Pathway figure: Dengue virus pathogenesis and host molecular machineries
